serum amyloid A protein
KEGG ortholog K17310
Symbol: SAA

## Functional classification
KEGG Orthology (KO) > Brite Hierarchies > Protein families: signaling and cellular processes > Exosome
Exosome > Exosomal proteins > Exosomal proteins of other cancer cells

## Genes in model organisms
Homo sapiens (human): SAA2-SAA4, SAA1, SAA2, SAA4
Mus musculus (house mouse): Saa1, Saa2, Saa3, Saa4
Rattus norvegicus (rat): Saal2, Saa4, Saa3
Danio rerio (zebrafish): saa

## References
Kaplan B et al. Isolation and purification of two major serum amyloid A isotypes SAA1 and SAA2 from the acute phase plasma of mice. J Chromatogr B Biomed Sci Appl 704:69-76 (1997) PMID:9518179
